Phosphatidylinositol Phosphates
Homo sapiens, Comparative Toxicogenomics Database, MeSH D018129

Interactions in context:
- Phosphatidylinositol Phosphates inhibits the reaction [Carvedilol binds to and results in decreased activity of KCNJ4 protein] (PMID 21663737)
